# The Puroindoline (Puroindoline) Family (TC 1.C.66)

Transporter Classification Database family. Class 1: Channels/Pores; subclass 1.C: Pore-Forming Toxins (Proteins and Peptides). 1 transport systems.

1.C.66.1.1  Puroindoline-a PlantsPuroindoline-a of Triticum aestivum (P33432) (called hordoindolines if from Hordeum vulgare; avenin or avenoindoline if from Avena sativa; grain softness proteins and γ-gliadins from various plants)
  Substrates: molecule
  Protein: PINA (P33432) - Puroindoline-A - Triticum aestivum (Wheat) - 1 TMS - Membrane
  PMIDs: 7516201, 8365477, 12668449, 16240178, 17076702
  Pfam: PF00234